Text mining of the figure suggests these Homo sapiens genes: SPINK1, PTBP2

Caption: Construction of plasmids used in this study. Plasmid pJC7 was generated by Cary et al. ().
Paper: A Novel Genetically Engineered Pathway for Synthesis of Poly(Hydroxyalkanoic Acids) in Escherichia coli. Shuang-Jiang Liu, et al. Appl Environ Microbiol. 2000 Feb;66(2):739-743. PMC91890, F1
Pathway figure: Construction of plasmids used in this study
